# Targets of TOD6

Organism: Saccharomyces cerevisiae S288C
Source: Saccharomyces Genome Database

Targets (8):
- HSP30 (YCR021C), Hsp30p: microarray RNA expression level
- GCV1 (YDR019C), glycine decarboxylase subunit T: microarray RNA expression level
- SMB1 (YER029C), mRNA splicing protein SMB1: microarray RNA expression level
- TPO2 (YGR138C), spermine transporter: microarray RNA expression level
- YLR297W, uncharacterized protein: microarray RNA expression level
- GCV2 (YMR189W), glycine decarboxylase subunit P: microarray RNA expression level
- PCL1 (YNL289W), Pcl1p: microarray RNA expression level
- CIP1 (YPL014W), Cip1p: microarray RNA expression level

Regulator gene: YBL054W, Tod6p
